# Dichloroarcyriaflavin A
KEGG compound C19699
Also called: Rebeccamycin aglycon

Properties
* Formula: C20H9Cl2N3O2
* Exact mass: 393.0072
* Mol weight: 394.21

Reactions
* 3,4-Bis(7-chloroindol-3-yl)pyrrole-2,5-dicarboxylate + 4 Oxygen + 4 NADH + 4 H+ <=> Dichloroarcyriaflavin A + 2 CO2 + 6 H2O + 4 NAD+ (R09567, EC 1.13.12.17)
* 4'-O-Demethylrebeccamycin + H2O <=> Dichloroarcyriaflavin A + beta-D-Glucose (R09568, EC 4.3.3.5)

Pathways
* Staurosporine biosynthesis (map00404)
* Metabolic pathways (map01100)
* Biosynthesis of secondary metabolites (map01110)

Modules
* Rebeccamycin biosynthesis, tryptophan => rebeccamycin (M00789)

Cross-references
* PubChem: 135626167
